Isopentenyl diphosphate biosynthesis via DXP pathway in Escherichia coli (strain K12 / MC4100 / BW2952)

Class: Isoprenoid biosynthesis

Sub-pathway: isopentenyl diphosphate from 1-deoxy-D-xylulose 5-phosphate
Step 2 of 6: 2-C-methyl-D-erythritol 4-phosphate cytidylyltransferase, gene ispD (BWG_2483), UniProt C4ZZQ1, EC 2.7.7.60
  2-C-methyl-D-erythritol 4-phosphate + CTP + H(+) = 4-CDP-2-C-methyl-D-erythritol + diphosphate [RHEA:13429]
  Function: Catalyzes the formation of 4-diphosphocytidyl-2-C-methyl-D-erythritol from CTP and 2-C-methyl-D-erythritol 4-phosphate (MEP).
  Evidence for the pathway: by sequence model
Step 3 of 6: 4-diphosphocytidyl-2-C-methyl-D-erythritol kinase, gene ispE (BWG_1033), UniProt C4ZTP9, EC 2.7.1.148
  4-CDP-2-C-methyl-D-erythritol + ATP = 4-CDP-2-C-methyl-D-erythritol 2-phosphate + ADP + H(+) [RHEA:18437]
  Function: Catalyzes the phosphorylation of the position 2 hydroxy group of 4-diphosphocytidyl-2C-methyl-D-erythritol.
  Evidence for the pathway: by sequence model
Step 4 of 6: 2-C-methyl-D-erythritol 2,4-cyclodiphosphate synthase, gene ispF (BWG_2482), UniProt C4ZZQ0, EC 4.6.1.12
  4-CDP-2-C-methyl-D-erythritol 2-phosphate = 2-C-methyl-D-erythritol 2,4-cyclic diphosphate + CMP [RHEA:23864]
  Cofactors: a divalent metal cation
  Evidence for the pathway: by sequence model
Step 5 of 6: 4-hydroxy-3-methylbut-2-en-1-yl diphosphate synthase (flavodoxin), gene ispG (BWG_2279), UniProt C4ZX90, EC 1.17.7.3
  (2E)-4-hydroxy-3-methylbut-2-enyl diphosphate + oxidized [flavodoxin] + H2O + 2 H(+) = 2-C-methyl-D-erythritol 2,4-cyclic diphosphate + reduced [flavodoxin] [RHEA:43604]
  Cofactors: [4Fe-4S] cluster
  Evidence for the pathway: by sequence model
Step 6 of 6: 4-hydroxy-3-methylbut-2-enyl diphosphate reductase, gene ispH (BWG_0027), UniProt C4ZPV5, EC 1.17.7.4
  isopentenyl diphosphate + 2 oxidized [2Fe-2S]-[ferredoxin] + H2O = (2E)-4-hydroxy-3-methylbut-2-enyl diphosphate + 2 reduced [2Fe-2S]-[ferredoxin] + 2 H(+) [RHEA:24488]
  dimethylallyl diphosphate + 2 oxidized [2Fe-2S]-[ferredoxin] + H2O = (2E)-4-hydroxy-3-methylbut-2-enyl diphosphate + 2 reduced [2Fe-2S]-[ferredoxin] + 2 H(+) [RHEA:24825]
  Cofactors: [4Fe-4S] cluster
  Evidence for the pathway: by sequence model
